Rifamycin Z (cpd10421) in ModelSEED biochemistry

formula C35H40NO11, charge -1, mass 650.0; SMILES C/C1=C/C=C/[C@H](C)[C@H](O)[C@@H](C)[C@@H](O)[C@@H](C)[C@@H]2OC(=O)[C@@H](/C=C(\C)C(=O)c3c([O-])c(C)c(O)c4c3C(=O)C=C(NC1=O)C4=O)[C@H](O)[C@H]2C; InChIKey OPAMTDKYMHWYPP-HSEBVMCKSA-M

KEGG C14723

Formed in:
- Rifamycin W => 4 H+ + Rifamycin Z (rxn04800)
- Demethyl-desacetyl-rifamycin S => Rifamycin Z (rxn04802)